Enzyme: KAT8
Organism: Homo sapiens
Modification: acetylation
Protein name: Histone acetyltransferase KAT8

Substrates and sites (the sources may list a subunit or partner of the modifying enzyme):
BAZ2A: Lys680 [dbPTM; PMID 19578370]
H4C14: Lys9 [SIGNOR; PMID 20018852]; Lys17 [SIGNOR; PMID 16227571, 20018852]